HABP4 (hyaluronan binding protein 4)
Homo sapiens, PhosphoSitePlus regulatory sites

Protein type: Transcription regulation
UniProt: Q5JVS0

Modified sites with a known effect (5):
- K213 sumoylation: DAFDQRGkREFERYG | domain HABP4_PAI-RBP1 | function: molecular association, regulation | note: Presence of SUMO-1 strongly influences the interaction of HABP4 (Ki-1/57) with other cellular proteins.; Fewer PML-nuclear bodies when compared to non-SUMOylated triple mutants, but not when treated with As2O2 | PMID 28695742
- K276 sumoylation: PEEESPAkVPELEVE | domain HABP4_PAI-RBP1 | function: molecular association, regulation | note: Presence of SUMO-1 strongly influences the interaction of HABP4 (Ki-1/57) with other cellular proteins.; Fewer PML-nuclear bodies when compared to non-SUMOylated triple mutants, but not when treated with As2O2 | PMID 28695742
- K336 sumoylation: KYRDDMVkDDYEDDS | domain IHABP4_N | function: molecular association, regulation | note: Presence of SUMO-1 strongly influences the interaction of HABP4 (Ki-1/57) with other cellular proteins.; Fewer PML-nuclear bodies when compared to non-SUMOylated triple mutants, but not when treated with As2O2 | PMID 28695742
- T354 phosphorylation: RKPANDItSQLEINF | domain IHABP4_N | function: molecular association, regulation; intracellular localization | protein binding: RACK1 (disrupted) | note: HABP4 associates with RACK1 in the nucleus but exits after activation with PMA | PMID 14699138
- T375 phosphorylation: GRGARGGtRGGRGRI | domain IHABP4_N | function: molecular association, regulation; intracellular localization | protein binding: RACK1 (disrupted) | note: HABP4 associates with RACK1 in the nucleus but exits after activation with PMA | PMID 14699138
